Mitochondrial DNA Depletion Syndrome-3 (SMP0000536, PW000512)

Organism: Homo sapiens
Category: Metabolite Pathway / Disease

Summary:
Mitochondrial DNA depletion syndromes are a group of autosomal recessive disorders. They are characterized by decreased levels of mitochondrial DNA (mtDNA), resulting in decreased energy production. Mitochondrial DNA depletion syndrome-3 is caused by a mutation in the gene coding for deoxyguanosine kinase (DGUOK). DGUOK aids in maintaining the levels of available deoxyguanosine triphosphate (dGTP), thus the deficiency of DGUOK impairs the synthesis of dGTP. Symptoms of DGUOK deficiency can arise in the form of a multi-system disease in neonates or an isolated hepatic disease in infancy, with the former being more common. The most common cause of death in both forms is progressive hepative disease.

Reactions and transport:
1. Adenosine monophosphate + Adenosine triphosphate => 2 Adenosine diphosphate; enzyme: Adenylate kinase isoenzyme 1 (AK1); in Cytoplasm
2. Adenosine triphosphate + Guanosine diphosphate <=> Adenosine diphosphate + Guanosine triphosphate; enzyme: Nucleoside diphosphate kinase 6 (NME6); EC 2.7.4.6; in Cytoplasm
3. Guanosine triphosphate + Water => Guanosine diphosphate + Phosphate; enzyme: Ectonucleoside triphosphate diphosphohydrolase 8 (ENTPD8); EC 3.6.1.5; in Cell Membrane
4. Water + Diguanosine tetraphosphate => Guanosine monophosphate + Guanosine triphosphate; enzyme: Bis(5'-nucleosyl)-tetraphosphatase [asymmetrical] (NUDT2); EC 3.6.1.17; in Cytoplasm
5. Guanosine monophosphate + Adenosine triphosphate <=> Adenosine diphosphate + Guanosine diphosphate; enzyme: Guanylate kinase (GUK1); EC 2.7.4.8; in Cytoplasm
6. Guanosine monophosphate + Pyrophosphate <=> Phosphoribosyl pyrophosphate + Guanine; enzyme: Hypoxanthine-guanine phosphoribosyltransferase (HPRT1), Adenine phosphoribosyltransferase (APRT); EC 2.4.2.7; in Cytoplasm
7. Water + Guanine => Ammonia + Xanthine; enzyme: Guanine deaminase (GDA); EC 3.5.4.3; in Cytoplasm
8. Xanthine + Water + NAD => NADH + Uric acid; enzyme: Xanthine dehydrogenase/oxidase (XDH); in Peroxisome
9. Guanosine monophosphate + Water => Guanosine + Phosphoric acid; enzyme: Cytosolic purine 5'-nucleotidase (NT5C2); EC 3.1.3.5; in Cytoplasm
10. Guanosine + Phosphate <=> Ribose 1-phosphate + Guanine; enzyme: Purine nucleoside phosphorylase (PNP); EC 2.4.2.1; in Cytoplasm
11. Adenosine triphosphate + Water => Adenosine diphosphate + Phosphoric acid; enzyme: ATPase family AAA domain-containing protein 1 (ATAD1); EC 3.6.1.3; in Peroxisome
12. Water + Guanosine diphosphate => Phosphate + Guanosine monophosphate; enzyme: Ectonucleoside triphosphate diphosphohydrolase 5 (ENTPD5); in Endoplasmic Reticulum Membrane
13. Adenosine triphosphate => cAMP + Pyrophosphate; enzyme: Adenylate cyclase type 2 (ADCY2); EC 4.6.1.1; in Cytoplasm
14. Water + cAMP => Adenosine monophosphate; enzyme: cAMP-specific 3',5'-cyclic phosphodiesterase 4D (PDE4D); EC 3.1.4.53; in Cytoplasm
15. Adenosine monophosphate + Water <=> Inosinic acid + Ammonia; enzyme: AMP deaminase 1 (AMPD1); EC 3.5.4.6; in Cytoplasm
16. L-Aspartic acid + Inosinic acid + Guanosine triphosphate <=> Adenylsuccinic acid + Phosphate + Guanosine diphosphate; enzyme: Adenylosuccinate synthetase isozyme 2 (ADSS2); EC 6.3.4.4; in Cytoplasm
17. Adenylsuccinic acid <=> Fumaric acid + Adenosine monophosphate; enzyme: Adenylosuccinate lyase (ADSL); EC 4.3.2.2; in Cytoplasm
18. Inosinic acid + Water + NAD => NADH + Xanthylic acid; enzyme: Inosine-5'-monophosphate dehydrogenase 1 (IMPDH1); EC 1.1.1.205; in Cytoplasm
19. Xanthylic acid + Pyrophosphate <=> Phosphoribosyl pyrophosphate + Xanthine; enzyme: Hypoxanthine-guanine phosphoribosyltransferase (HPRT1); EC 2.4.2.8; in Cytoplasm
20. Adenosine triphosphate + Ammonia + Xanthylic acid => Adenosine monophosphate + Guanosine monophosphate + Pyrophosphate; enzyme: GMP synthase [glutamine-hydrolyzing] (GMPS); EC 6.3.5.2; in Cytoplasm
21. Water + Xanthylic acid => Xanthosine + Phosphate; enzyme: Cytosolic purine 5'-nucleotidase (NT5C2); EC 3.1.3.5; in Cytoplasm
22. Xanthosine + Phosphate <=> Ribose 1-phosphate + Xanthine; enzyme: Purine nucleoside phosphorylase (PNP); EC 2.4.2.1; in Cytoplasm
23. Inosinic acid + Pyrophosphate <=> Hypoxanthine + Phosphoribosyl pyrophosphate; enzyme: Hypoxanthine-guanine phosphoribosyltransferase (HPRT1); EC 2.4.2.8; in Cytoplasm
24. Hypoxanthine + Oxygen + Water => Xanthine + Hydrogen peroxide; enzyme: Xanthine dehydrogenase/oxidase (XDH); in Peroxisome
25. Inosinic acid + Ammonia + NADP <=> Guanosine monophosphate + NADPH; enzyme: GMP reductase 1 (GMPR); EC 1.7.1.7; in Cytoplasm
26. Inosinic acid + Water => Inosine + Phosphate; enzyme: Cytosolic purine 5'-nucleotidase (NT5C2); EC 3.1.3.5; in Cytoplasm
27. Inosine + Phosphate <=> Ribose 1-phosphate + Hypoxanthine; enzyme: Purine nucleoside phosphorylase (PNP); EC 2.4.2.1; in Cytoplasm
28. Inosinic acid + Water <=> Phosphoribosyl formamidocarboxamide; enzyme: Bifunctional purine biosynthesis protein PURH (ATIC); in Cytoplasm
29. Water + Guanosine triphosphate => Guanosine monophosphate + Pyrophosphate; enzyme: Inosine triphosphate pyrophosphatase (ITPA); EC 3.6.1.19; in Cytoplasm
30. Adenosine diphosphate ribose + Water => Adenosine monophosphate + D-Ribose 5-phosphate; enzyme: ADP-sugar pyrophosphatase (NUDT5); in Cytoplasm
31. Adenosine triphosphate + D-Ribose 5-phosphate <=> Adenosine monophosphate + Phosphoribosyl pyrophosphate; enzyme: Ribose-phosphate pyrophosphokinase 3 (PRPS1L1); EC 2.7.6.1; in Cytoplasm
32. Guanosine triphosphate => Guanosine 2',3'-cyclic phosphate + Pyrophosphate; enzyme: Guanylate cyclase (GUCY1B1, GUCY1A2); EC 4.6.1.2; in Cytoplasm
33. Water + Guanosine 2',3'-cyclic phosphate => Guanosine monophosphate; enzyme: cAMP and cAMP-inhibited cGMP 3',5'-cyclic phosphodiesterase 10A (PDE10A); in Cytoplasm
34. Deoxyadenosine monophosphate + Adenosine triphosphate <=> Adenosine diphosphate + dADP; enzyme: Adenylate kinase isoenzyme 1 (AK1); in Cytoplasm
35. dADP + Phosphate => Deoxyadenosine triphosphate + Water; enzyme: Ectonucleoside triphosphate diphosphohydrolase 5 (ENTPD5); in Endoplasmic Reticulum
36. Adenosine triphosphate + dADP <=> Deoxyadenosine triphosphate + Adenosine diphosphate; enzyme: Nucleoside diphosphate kinase 6 (NME6); EC 2.7.4.6; in Cytoplasm
37. dADP + Thioredoxin (TXN) + Water <=> Adenosine diphosphate + Thioredoxin (TXN); enzyme: Ribonucleoside-diphosphate reductase 1 (RRM1, RRM2); EC 1.17.4.1; in Cytosol
38. Adenosine monophosphate + Pyrophosphate <=> Phosphoribosyl pyrophosphate + Adenine; enzyme: Adenine phosphoribosyltransferase (APRT); EC 2.4.2.7; in Cytoplasm
39. Water + Adenosine => Inosine + Ammonia; enzyme: Adenosine deaminase (ADA); EC 3.5.4.4; in Cytoplasm
40. Deoxyadenosine monophosphate + Water <=> Deoxyadenosine + Phosphoric acid; enzyme: Cytosolic purine 5'-nucleotidase (NT5C2); EC 3.1.3.5; in Cytoplasm
41. Deoxyadenosine + Phosphate <=> Deoxyribose 1-phosphate + Adenine; enzyme: Purine nucleoside phosphorylase (PNP); EC 2.4.2.1; in Cytoplasm
42. Deoxyadenosine + Water <=> Deoxyinosine + Ammonia; enzyme: Adenosine deaminase (ADA); EC 3.5.4.4; in Cytoplasm
43. Deoxyinosine + Phosphate <=> Deoxyribose 1-phosphate + Hypoxanthine; enzyme: Purine nucleoside phosphorylase (PNP); EC 2.4.2.1; in Cytoplasm
44. L-Aspartic acid + 5-amino-1-(5-phospho-D-ribosyl)imidazole-4-carboxylate + Adenosine triphosphate <=> SAICAR + Adenosine diphosphate + Phosphoric acid; enzyme: Multifunctional protein ADE2 (PAICS); in Cytoplasm
45. SAICAR <=> Fumaric acid + AICAR; enzyme: Adenylosuccinate lyase (ADSL); EC 4.3.2.2; in Cytoplasm
46. AICAR + 10-Formyltetrahydrofolate <=> Tetrahydrofolic acid + Phosphoribosyl formamidocarboxamide; enzyme: Bifunctional purine biosynthesis protein PURH (ATIC); in Cytoplasm
47. AICAR + Pyrophosphate <=> 5-Aminoimidazole-4-carboxamide + Phosphoribosyl pyrophosphate; enzyme: Adenine phosphoribosyltransferase (APRT); EC 2.4.2.7; in Cytoplasm
48. 5-amino-1-(5-phospho-D-ribosyl)imidazole-4-carboxylate <=> 5-Aminoimidazole ribonucleotide + Carbon dioxide; enzyme: Multifunctional protein ADE2 (PAICS); in Cytoplasm
49. Glycine + 5-Phosphoribosylamine + Adenosine triphosphate => Adenosine diphosphate + Phosphate + Glycineamideribotide; enzyme: Trifunctional purine biosynthetic protein adenosine-3 (GART); in Cytoplasm
50. 10-Formyltetrahydrofolate + Glycineamideribotide => 5'-Phosphoribosyl-N-formylglycinamide + Tetrahydrofolic acid; enzyme: Trifunctional purine biosynthetic protein adenosine-3 (GART); in Cytoplasm
51. Water + Adenosine diphosphate <=> Adenosine monophosphate + Phosphoric acid; enzyme: Ectonucleoside triphosphate diphosphohydrolase 5 (ENTPD5); in Endoplasmic Reticulum Membrane
52. Adenosine + Phosphate <=> Ribose 1-phosphate + Adenine; enzyme: Purine nucleoside phosphorylase (PNP); EC 2.4.2.1; in Cytoplasm
53. Water + Adenosine triphosphate + 5'-Phosphoribosyl-N-formylglycinamide + L-Glutamine => L-Glutamic acid + Adenosine diphosphate + Phosphoric acid + Phosphoribosylformylglycineamidine; enzyme: Phosphoribosylformylglycinamidine synthase (PFAS); EC 6.3.5.3; in Cytoplasm
54. 5-Phosphoribosylamine + L-Glutamic acid + Pyrophosphate <=> Water + Phosphoribosyl pyrophosphate + L-Glutamine; enzyme: Amidophosphoribosyltransferase (PPAT); EC 2.4.2.14; in Cytoplasm
55. Adenosine triphosphate + Phosphoribosylformylglycineamidine => Phosphate + Adenosine diphosphate + 5-Aminoimidazole ribonucleotide; enzyme: Trifunctional purine biosynthetic protein adenosine-3 (GART); in Cytosol
56. dGDP + Thioredoxin (TXN) + Water <=> Guanosine diphosphate + Thioredoxin (TXN); enzyme: Ribonucleoside-diphosphate reductase 1 (RRM1, RRM2); EC 1.17.4.1; in Cytosol
57. 2'-Deoxyguanosine 5'-monophosphate + Adenosine triphosphate <=> Adenosine diphosphate + dGDP; enzyme: Guanylate kinase (GUK1); EC 2.7.4.8; in Cytoplasm
58. Adenosine triphosphate + dGDP => dGTP + Adenosine diphosphate; enzyme: Nucleoside diphosphate kinase 6 (NME6); EC 2.7.4.6; in Cytoplasm
59. Deoxyguanosine + Phosphate <=> Deoxyribose 1-phosphate + Guanine; enzyme: Purine nucleoside phosphorylase (PNP); EC 2.4.2.1; in Cytoplasm
60. Water + Inosine triphosphate => IDP + Phosphate; enzyme: Ectonucleoside triphosphate diphosphohydrolase 8 (ENTPD8); EC 3.6.1.5; in Cytoplasm
61. IDP + Adenosine triphosphate <=> Inosine triphosphate + Adenosine diphosphate; enzyme: Nucleoside diphosphate kinase 6 (NME6); EC 2.7.4.6; in Cytoplasm
62. Water + Inosine triphosphate => Inosinic acid + Pyrophosphate; enzyme: Inosine triphosphate pyrophosphatase (ITPA); EC 3.6.1.19; in Cytoplasm
63. IDP + Water => Inosinic acid + Phosphate; enzyme: Ectonucleoside triphosphate diphosphohydrolase 8 (ENTPD8); EC 3.6.1.5; in Cytoplasm
64. 2'-Deoxyguanosine 5'-monophosphate + Water <=> Deoxyguanosine + Phosphate; enzyme: Cytosolic purine 5'-nucleotidase (NT5C2); EC 3.1.3.5; in Cytoplasm
65. Adenosine triphosphate + Deoxyguanosine <=> Adenosine diphosphate + 2'-Deoxyguanosine 5'-monophosphate; enzyme: Deoxyguanosine kinase (DGUOK); EC 2.7.1.113; in Mitochondrion

Linked pathways:
Pentose Phosphate Pathway (SMP0000031) via Phosphoribosyl pyrophosphate

Proteins:
ATPase family AAA domain-containing protein 1 (ATAD1, Q8NBU5); Xanthine dehydrogenase/oxidase (XDH, P47989); Bis(5'-nucleosyl)-tetraphosphatase [asymmetrical] (NUDT2, P50583); Ribonucleoside-diphosphate reductase large subunit (RRM1, P23921); Ribonucleoside-diphosphate reductase subunit M2 (RRM2, P31350); Nucleoside diphosphate kinase 6 (NME6, O75414); ADP-sugar pyrophosphatase (NUDT5, Q9UKK9); Phosphoribosylformylglycinamidine synthase (PFAS, O15067); Adenylosuccinate lyase (ADSL, P30566); Amidophosphoribosyltransferase (PPAT, Q06203); Trifunctional purine biosynthetic protein adenosine-3 (GART, P22102); GMP synthase [glutamine-hydrolyzing] (GMPS, P49915); cAMP and cAMP-inhibited cGMP 3',5'-cyclic phosphodiesterase 10A (PDE10A, Q9Y233); Ribose-phosphate pyrophosphokinase 3 (PRPS1L1, P21108); Adenylate kinase isoenzyme 1 (AK1, P00568); Adenylosuccinate synthetase isozyme 2 (ADSS2, P30520); Inosine-5'-monophosphate dehydrogenase 1 (IMPDH1, P20839); Bifunctional purine biosynthesis protein PURH (ATIC, P31939); Ectonucleoside triphosphate diphosphohydrolase 5 (ENTPD5, O75356); Thioredoxin (TXN, P10599); Multifunctional protein ADE2 (PAICS, P22234); cAMP-specific 3',5'-cyclic phosphodiesterase 4D (PDE4D, Q08499); Guanylate cyclase soluble subunit alpha-2 (GUCY1A2, P33402); Guanylate cyclase soluble subunit beta-1 (GUCY1B1, Q02153); Purine nucleoside phosphorylase (PNP, P00491); Cytosolic purine 5'-nucleotidase (NT5C2, P49902); Adenine phosphoribosyltransferase (APRT, P07741); Inosine triphosphate pyrophosphatase (ITPA, Q9BY32); Hypoxanthine-guanine phosphoribosyltransferase (HPRT1, P00492); Adenosine deaminase (ADA, P00813); Adenylate cyclase type 2 (ADCY2, Q08462); AMP deaminase 1 (AMPD1, P23109); Guanylate kinase (GUK1, Q16774); GMP reductase 1 (GMPR, P36959); Guanine deaminase (GDA, Q9Y2T3); Deoxyguanosine kinase, mitochondrial (DGUOK, Q16854); Ectonucleoside triphosphate diphosphohydrolase 8 (ENTPD8, Q5MY95)

Metabolites:
10-Formyltetrahydrofolate; 2'-Deoxyguanosine 5'-monophosphate; 5'-Phosphoribosyl-N-formylglycinamide; 5-Aminoimidazole ribonucleotide; 5-Aminoimidazole-4-carboxamide; 5-Phosphoribosylamine; 5-amino-1-(5-phospho-D-ribosyl)imidazole-4-carboxylate; AICAR; Adenine; Adenosine; Adenosine diphosphate; Adenosine diphosphate ribose; Adenosine monophosphate; Adenosine triphosphate; Adenylsuccinic acid; Ammonia; Carbon dioxide; D-Ribose 5-phosphate; Deoxyadenosine; Deoxyadenosine monophosphate; Deoxyadenosine triphosphate; Deoxyguanosine; Deoxyinosine; Deoxyribose 1-phosphate; Diguanosine tetraphosphate; Fumaric acid; Glycine; Glycineamideribotide; Guanine; Guanosine; Guanosine 2',3'-cyclic phosphate; Guanosine diphosphate; Guanosine monophosphate; Guanosine triphosphate; Hydrogen peroxide; Hypoxanthine; IDP; Inosine; Inosine triphosphate; Inosinic acid; L-Aspartic acid; L-Glutamic acid; L-Glutamine; NAD; NADH; NADP; NADPH; Oxygen; Phosphate; Phosphoribosyl formamidocarboxamide; Phosphoribosyl pyrophosphate; Phosphoribosylformylglycineamidine; Phosphoric acid; Pyrophosphate; Ribose 1-phosphate; SAICAR; Tetrahydrofolic acid; Uric acid; Water; Xanthine; Xanthosine; Xanthylic acid; cAMP; dADP; dGDP; dGTP

References:
PMID 23385875, PMID 30441833, PMID 22531138, PMID 7487923, PMID 15164053, PMID 15489334, PMID 10453732